Schematic illustration of important metabolic pathways in associations of nitrogen-fixing cyanobacteria and host plant
Symbiotic Nitrogen Fixation and the Challenges to Its Extension to Nonlegumes. Florence Mus, et al. Appl Environ Microbiol. 2016 Jul 1;82(13):3698-3710. PMC4907175, F3

Schematic illustration of important metabolic pathways in associations of nitrogen-fixing cyanobacteria and host plant. The cell on the left represents a vegetative cell, while the cell on the right represents a nitrogen-fixing heterocyst. Important metabolic pathways in associations of nitrogen-fixing cyanobacteria and host plant are glycolysis, carbon fixation, photosynthesis, respiration, and nitrogen fixation. The nitrogen fixed in the heterocyst is incorporated via the GS-GOGAT pathway and used for the synthesis of amino acids, although during symbiosis, most nitrogen is exported to the plant as NH3. In exchange, sugars are provided by the host plant. GOGAT, glutamate synthase; GlnA, glutamine synthetase; HCO3−, bicarbonate; NH3, ammonia; N2ase, nitrogenase; OAA, oxaloacetate; 3-PGA, polyglycolic acid; PGAL, phosphoglyceraldehyde.
